Accumulation of lipids is linked to alterations in the 1C cycle but not to the TCA pathway derived metabolites in the lung of HFHSD mice
Dietary obesity in mice is associated with lipid deposition and metabolic shifts in the lungs sharing features with the liver. G. J. P. Rautureau, et al. Sci Rep. 2021;11:8712. PMC8062462, F3

The accumulation of lipids is linked to alterations in the 1C cycle but not to the TCA pathway derived metabolites in the lung of HFHSD mice. Schematic diagram of 1C (methionine plus folate cycles) and TCA cycles, their subcellular compartmentations (mitochondrion in pink) and their potential link with de novo lipogenesis,. HFHSD causes significant modifications in 1C-derived metabolites in the lung and serum, and a significant modification in TCA-derived metabolites only in serum. Modified metabolites are represented in red, unmodified in green and non-detected in black. 1C-derived metabolites were also altered in other organ and specifically in the liver but were not represented here.

Text mining of the figure suggests these Homo sapiens genes: ACSM3
